4,4'-diphenylmethane diisocyanate
Rattus norvegicus, Comparative Toxicogenomics Database, MeSH C005969

4,4'-diphenylmethane diisocyanate binds to protein:
- Alb (PMID 19928878)

Interactions in context:
- [4,4'-diphenylmethane diisocyanate binds to ALB protein] which results in increased chemical synthesis of N6-(((4-(4-(acetylamino)benzyl)phenyl)amino)carbonyl)lysine (PMID 19928878)
- [4,4'-diphenylmethane diisocyanate binds to ALB protein] which results in increased chemical synthesis of N6-(((4-(4-aminobenzyl)phenyl)amino)carbonyl)lysine (PMID 19928878)
